Left side:
- D-ribose 5-phosphate [D-ribofuranose 5-phosphate(2−)]: CHEBI:78346; formula C5H9O8P, charge -2; SMILES O=P([O-])([O-])OC[C@H]1OC(O)[C@H](O)[C@@H]1O
- CTP [CTP(4−)]: CHEBI:37563; formula C9H12N3O14P3, charge -4; SMILES Nc1ccn([C@@H]2O[C@H](COP(=O)([O-])OP(=O)([O-])OP(=O)([O-])[O-])[C@@H](O)[C@H]2O)c(=O)n1
- H(+) [hydron]: CHEBI:15378; formula H, charge 1; SMILES [H+]
Right side:
- CDP-D-ribose [CDP-D-ribose(2−)]: CHEBI:137525; formula C14H21N3O15P2, charge -2; SMILES Nc1ccn([C@@H]2O[C@H](COP(=O)([O-])OP(=O)([O-])OC[C@@H](O)[C@@H](O)[C@@H](O)C=O)[C@@H](O)[C@H]2O)c(=O)n1
- diphosphate [diphosphate(3−)]: CHEBI:33019; formula HO7P2, charge -3; SMILES O=P([O-])([O-])OP(=O)([O-])O
Reaction SMILES (left to right): O=P([O-])([O-])OC[C@H]1OC(O)[C@H](O)[C@@H]1O.NC1=NC(=O)N([C@@H]2O[C@H](COP(=O)([O-])OP(=O)([O-])OP(=O)([O-])[O-])[C@@H](O)[C@H]2O)C=C1.[H+]>>[H]C(=O)[C@H](O)[C@H](O)[C@H](O)COP(=O)([O-])OP(=O)([O-])OC[C@H]1O[C@@H](N2C=CC(N)=NC2=O)[C@H](O)[C@@H]1O.O=P([O-])([O-])OP(=O)([O-])O
Status: approved, chemically balanced.

Enzymes curated in Swiss-Prot (6 proteins, 6 organisms):
- Homo sapiens (Human): CRPPA, D-ribitol-5-phosphate cytidylyltransferase (A4D126; experimental; PMID:26687144, PMID:27130732)
- Bos taurus (Bovine): CRPPA, D-ribitol-5-phosphate cytidylyltransferase (E1BCH6; by similarity)
- Danio rerio (Zebrafish) (Brachydanio rerio): crppa, D-ribitol-5-phosphate cytidylyltransferase (A0JPF9; by similarity)
- Mus musculus (Mouse): Crppa, D-ribitol-5-phosphate cytidylyltransferase (Q5RJG7; by similarity)
- Rattus norvegicus (Rat): Crppa, D-ribitol-5-phosphate cytidylyltransferase (Q5S6T3; by similarity)
- Xenopus tropicalis (Western clawed frog) (Silurana tropicalis): crppa, D-ribitol-5-phosphate cytidylyltransferase (Q28CZ7; by similarity)

Literature: PMID:27130732, PMID:26687144

These participants make up RHEA:53872: D-ribose 5-phosphate + CTP + H(+) = CDP-D-ribose + diphosphate
